Lithocholic Acid
Tetraodon, Comparative Toxicogenomics Database, MeSH D008095

Interactions in context:
- Lithocholic Acid binds to and results in increased activity of NR1H4 protein (PMID 21291553)
- Lithocholic Acid binds to and results in increased activity of NR1I2 protein (PMID 21291553)
- Lithocholic Acid binds to and results in increased activity of VDR protein (PMID 21291553)
